Curated chemical-gene interactions, Comparative Toxicogenomics Database
Organism: Rattus norvegicus

The compound binds to protein:
- Tspo (PMID 21790126)

Compound: N-benzyl-N-ethyl-2-(7,8-dihydro-7-methyl-8-oxo-2-phenyl-9H-purin-9-yl)acetamide (MeSH C502525)
